Organism: Alkaliphilus oremlandii (strain OhILAs) (Clostridium oremlandii (strain OhILAs))

Member: Phosphate acyltransferase, gene plsX (Clos_1451), UniProt A8MHA8, EC 2.3.1.274
  a fatty acyl-[ACP] + phosphate = an acyl phosphate + holo-[ACP] [RHEA:42292]
  Location: Cytoplasm
  Function: Catalyzes the reversible formation of acyl-phosphate (acyl-PO(4)) from acyl-[acyl-carrier-protein] (acyl-ACP). This enzyme utilizes acyl-ACP as fatty acyl donor, but not acyl-CoA.
  Evidence for the pathway: by sequence model

Pathway: phospholipid metabolism (lipid metabolism) in Alkaliphilus oremlandii (strain OhILAs) (Clostridium oremlandii (strain OhILAs)).
